Category: Ligand;MHC
Organism: Homo sapiens
Source: Surfaceome, subclasses

Members (23):
- HLA-A, HLA-B, HLA-C, HLA-DMA, HLA-DMB, HLA-DOA, HLA-DOB, HLA-DPA1, HLA-DPB1, HLA-DQA1, HLA-DQA2, HLA-DQB1, HLA-DRA, HLA-DRB1, HLA-DRB3, HLA-DRB4, HLA-DRB5, HLA-E, HLA-F, HLA-G, HLA-H, MICA, MICB